Reaction: an electron-transfer quinol + O2 + methane = an electron-transfer quinone + methanol + H2O
Mass and charge balanced.
Compounds:
- an electron-transfer quinol (MNXM162252; metacycM:ETR-Quinols), C6H2O2*4, charge 0, SMILES [*]C1=C([*])C(O)=C([*])C([*])=C1O
- O2 (MNXM735438; chebi:15379), O2, charge 0, SMILES O=O
- methane (MNXM739586; chebi:16183), CH4, charge 0, SMILES [H]C([H])([H])[H]
- an electron-transfer quinone (MNXM2824; metacycM:ETR-Quinones), C6O2*4, charge 0, SMILES [*]C1=C([*])C(=O)C([*])=C([*])C1=O
- methanol (MNXM729799; chebi:17790), CH4O, charge 0, SMILES [H]OC([H])([H])[H]
- H2O (WATER; mnx:WATER), H2O, charge 0, SMILES [H]O[H]

The same reaction in each source database:
- MetaCyc: methane + an electron-transfer quinol + dioxygen => methanol + an electron-transfer quinone + H2O
- ModelSEED: O2 + Methane + ETR-Quinols = H2O + Methanol + ETR-Quinones

Names: methane monooxygenase (particulate)
EC numbers: 1.14.18.3 (methane monooxygenase (particulate))
Source identifiers: MetaCyc RXN-12219, ModelSEED rxn46170
MetaNetX MNXR117420
